Spermidine biosynthesis in Ruegeria sp. (strain TM1040) (Silicibacter sp.)

Class: Amine and polyamine biosynthesis

Sub-pathway: spermidine from putrescine
Step 1 of 1: Polyamine aminopropyltransferase, gene speE (TM1040_1389), UniProt Q1GGU4, EC 2.5.1.16
  S-adenosyl 3-(methylsulfanyl)propylamine + putrescine = S-methyl-5'-thioadenosine + spermidine + H(+) [RHEA:12721]
  Location: Cytoplasm
  Function: Catalyzes the irreversible transfer of a propylamine group from the amino donor S-adenosylmethioninamine (decarboxy-AdoMet) to putrescine (1,4-diaminobutane) to yield spermidine.
  Evidence for the pathway: by sequence model
